Pathway: NAD(+) biosynthesis
Organism: Synechococcus sp. (strain JA-2-3B'a(2-13)) (Cyanobacteria bacterium Yellowstone B-Prime)

Class: Cofactor biosynthesis

Sub-pathway: deamido-NAD(+) from nicotinate D-ribonucleotide
Step 1 of 1: Probable nicotinate-nucleotide adenylyltransferase, gene nadD (CYB_0547), UniProt Q2JNW7, EC 2.7.7.18
  nicotinate beta-D-ribonucleotide + ATP + H(+) = deamido-NAD(+) + diphosphate [RHEA:22860]
  Evidence for the pathway: by sequence model
